Organism: Mycoplasma genitalium G37
Source: MgenCyc 16.0

Pathway name: tRNA charging pathway

Identifier: TRNA_CHARGING_PWY
Pathway class: Pathway
